# Ganglioside SM1b(d20:0)

SwissLipids class SLM:000758378.
Synonyms: SO3-3-beta-D-galactosyl-(1->3)-N-acetyl-beta-D-galactosaminyl-(1->4)-beta-D-galactosyl-(1->4)-beta-D-glucosyl-(1<->1')-ceramide(d20:0)(1-)
Parent class: SO3-3-beta-D-galactosyl-(1->3)-N-acetyl-beta-D-galactosaminyl-(1->4)-beta-D-galactosyl-(1->4)-beta-D-glucosyl-(11')-ceramide(1-)
Formula: C47H84N2O26SR
SMILES: O[C@H]1[C@H](O[C@@H](O[C@@H]2[C@H]([C@H](O[C@@H]3[C@H](O)[C@H]([C@H](O[C@@H]4[C@H](O[C@@H](OC[C@@H]([C@@H](CCCCCCCCCCCCCCCCC)O)NC(=O)*)[C@@H]([C@H]4O)O)CO)O[C@@H]3CO)O)O[C@H](CO)[C@@H]2O)NC(C)=O)[C@@H]([C@H]1OS(=O)(=O)[O-])O)CO
ChEBI: CHEBI:142169
Lipid structures in the class: 85